siroheme decarboxylase
KEGG ortholog K22225
Symbol: ahbAB
EC: 4.1.1.111

Reactions catalysed
Siroheme <=> 12,18-Didecarboxysiroheme + 2 CO2 (R12000)

Pathways
Porphyrin metabolism (map00860)
Metabolic pathways (map01100)
Biosynthesis of secondary metabolites (map01110)
Biosynthesis of cofactors (map01240)

Modules
Heme biosynthesis, archaea, siroheme => heme (M00847)

Functional classification
Enzymes > 4. Lyases > 4.1  Carbon-carbon lyases > 4.1.1  Carboxy-lyases > 4.1.1.111  siroheme decarboxylase

Genes in model organisms
Pseudomonas aeruginosa PAO1: PA0512, PA0513, nirL, PA0515

Cross-references
COG: COG1522

References
Kuhner M et al. The alternative route to heme in the methanogenic archaeon Methanosarcina barkeri. Archaea 2014:327637 (2014) doi:10.1155/2014/327637
Kawasaki S et al. Gene cluster for dissimilatory nitrite reductase (nir) from Pseudomonas aeruginosa: sequencing and identification of a locus for heme d1 biosynthesis. J Bacteriol 179:235-42 (1997) PMID:8982003
Bali S et al. Molecular hijacking of siroheme for the synthesis of heme and d1 heme. Proc Natl Acad Sci U S A 108:18260-5 (2011) doi:10.1073/pnas.1108228108
